1-18:0-2-trans-16:1-phosphatidylglycerol (cpd25120) in ModelSEED biochemistry

formula C40H76O10P, charge -1, mass 748.0; SMILES CCCCCCCCCCCC/C=C/CC(=O)O[C@H](COC(=O)CCCCCCCCCCCCCCCCC)COP(=O)([O-])OC[C@@H](O)CO; InChIKey AKEAAXCJNRTQSI-RVRYYBFESA-M

Synonyms: 1-octadecanoyl-2-(3E-hexadecenoyl)-sn-glycero-3-phospho-(1'-sn-glycerol); 18:0-t16:1-PG

MetaCyc CPD-8263

Formed in:
- H2O [inside] + ATP [inside] + 1-18:0-2-trans-16:1-phosphatidylglycerol [inside] => ADP [inside] + Phosphate [inside] + H+ [inside] + 1-18:0-2-trans-16:1-phosphatidylglycerol [outside] (rxn18227, EC 3.6.3.1)